Possible Homo sapiens genes, matched automatically to the figure's text: RIPK1, FADD, TNF, TRADD, CYLD, TRAF2, RIPK3, MLKL

Caption: TNFR1-dependent necroptosis pathways. TNF-⍺ binds to TNFR1 and recruits a series of proteins, including TRADD, RIPK1, TRAF2, cIAP1, CYLD, and NEMO, which is called complex I. NEMO recruits IKK⍺/IKKβ, resulting in the IKK-mediated phosphorylation of IkB⍺. Once IkB⍺ is phosphorylated, NF-kB signaling pathways are activated. When NF-κB activation is inhibited, deubiquitinated RIPK1, FADD and procaspase-8 are assembled as complex IIa. Complex IIa is involved in apoptosis by activated caspase-8 and cleavage RIPK1. When there is a lack of caspase-8, the cIAP1 in complex I rapidly ubiquitinates RIPK1, leading to the combination of RIPK1 and RIPK3, which is called complex IIb. Complex IIb leads to MLKL-mediated necroptosis.
Paper: Necroptosis: A Novel Pathway in Neuroinflammation. Ziyu Yu, et al. Front Pharmacol. 2021;12:701564. PMC8311004, F1
Pathway figure: Necroptosis: A Novel Pathway in Neuroinflammation
